CD86
Organism: Homo sapiens

Complexes listed under this subunit:
1. CD86 x2 [PDB; PDB:5yxk, PDB:1ncn]